Curated chemical-gene interactions, Comparative Toxicogenomics Database
Organism: Mus musculus

The compound affects the expression of mRNA:
- Adgrl2, Ankrd10, Asf1b, B3gnt7, Bloc1s3, Cbx8, Ccne2, Ccng2, Cdc42, Cdx1, Cebpg, Clk1, Cripto, Ctdsp2, Dars1, Ddit4, Eif1, Fdft1, Foxb1, Gbx2, Hes1, Hoxa1, Hps6, Id2, Ier3, Il17rd, Impdh2, Insig1, Irgm1, Jakmip1, Jmjd6, Ldlr, Lrp8, Lsm11, Lss, Luc7l, Mesp2, Mettl16, Mrm1, Msmo1, Nectin2, Nfil3, Otx1, Pdxp, Pim1, Pmaip1, Prpf38b, Rab14, Rgs19, Rsrp1, Skap2, Sox13, Sqle, Srsf11, Tfap2c, Thap11, Thbs2, Tlcd3a, Trim59, Ubc, Utp14b, Wdr46, Zfp322a, Zfp410, Zfp503, Zfp647 (PMID 21195148)
- Fdps, Insig2, Sema3a, Socs3, Tm7sf2, Vegfa (PMID 22045034)
- Col1a2, Runx2 (PMID 24704097)

The compound results in increased expression of mRNA:
- App, Arhgef28, Chst11, Cyp26b1, Foxa2, Foxg1, Hectd1, Hoxb4, Hoxb5, Hoxc4, Lefty1, Mycbp2, Myo6, Nrcam, Prkaa2, Rarb, Scarb1, Slit2, Sorl1, Ulk2, Vldlr, Zbtb16 (PMID 22045034)

The compound results in decreased expression of mRNA:
- Dlx5, Ecsit, Esrrb, Etv4, Fgf8, Gjb5, Hes3, Hprt1, Msx1, Msx2, Mvd, Sod2, Vegfc (PMID 22045034)

Interactions in context:
- the compound inhibits the reaction [[Tetradecanoylphorbol Acetate co-treated with Ionomycin] results in increased expression of IL17A mRNA] (PMID 22289359)
- the compound binds to and results in decreased activity of RORA protein (PMID 22289359)
- the compound binds to and results in decreased activity of RORC protein (PMID 22289359)

Compound: hexaconazole (MeSH C409722)
